Synthesis of 2,4,4,6-Tetrasubstituted Tetrahydropyrans by Silyl-Prins Cyclization of Vinylsilyl Alcohols
Changing the Reaction Pathway of Silyl-Prins Cyclization by Switching the Lewis Acid: Application to the Synthesis of an Antinociceptive Compound. Carlos Díez-Poza, et al. J Org Chem. 2023 Jun 2;88(11):6776-6783. PMC10242753, S8
